Complex: Pantothenate kinase 3 complex
Organism: Homo sapiens
Complex Portal accession: CPX-26671
Also called: PANK3 complex
Assembly: Homodimer

Critical regulator of intracellular levels of coenzyme A (CoA). Complex catalyzes the first and rate-limiting step in CoA biosynthesis by phosphorylating pantothenate to produce 4′-phosphopantothenate. The biosynthesis of CoA from pantothenate involves five universally conserved steps. First, pantothenate is phosphorylated by a pantothenate kinase (this complex, see also CPX-26668, CPX-26669, CPX-26670). In the second step, 4′-phosphopantothenate is conjugated with cysteine by phosphopantothenoylcysteine synthetase (see CPX-26667). The resulting intermediate is then converted to 4′-phosphopantetheine by phosphopantothenoylcysteine decarboxylase (see CPX-26563). The final two steps are catalyzed by phosphopantetheine adenylyltransferase (COASY, Q13057), which adenylates 4′-phosphopantetheine to form dephospho-CoA, followed by phosphorylation of dephospho-CoA by dephospho-CoA kinase (also COASY) to yield the final CoA product. Mutations in PANK2 is implicated in Pantothenate-kinase-associated neurodegeneration (PKAN), a rare genetic disease and a form of neurodegeneration with brain iron accumulation (NBIA).

Properties: The beta-strands of the beta-domain from one monomer interact with the acetyl-pantetheine diphosphate moiety of acetyl-CoA, while an extended loop from the second monomer positions itself on the opposite side of the moiety, thereby becoming locked in an open conformation.

Gene Ontology: nucleus (GO:0005634); pantothenate kinase activity (GO:0004594); coenzyme A biosynthetic process (GO:0015937)

Components:
PANK3 (Pantothenate kinase 3, UniProt Q9H999), 2 copies

EC: 2.7.1.33
Rhea reactions: RHEA:16373
PDB structures: 5KPR, 3MK6, 5KPZ, 5KPT, 3SMS, 5KQD, 5KQ8, 6B3V, 6X4J, 6PE6, 6X4L, 6X4K, 7UE3, 7UE8, 7UE7, 7UE6, 7UE5, 7UE4, 7UEP, 7UEO, 7UER, 7UEQ, 7UES, 7UEU, 7UET, 7UEY, 7UEX, 7UEV
Evidence: physical interaction evidence used in manual assertion (ECO:0000353); wwpdb:2I7P
References: PMID 17631502, PMID 20797618, PMID 27555321